Possible Homo sapiens genes, matched automatically to the figure's text: IL34, IDE, MFGE8, MAPK10, MAPK3, MAPK8, HMOX1, ASS1, MAPK9, MAPK1

Caption: Model of the role of neuronal chemokine (FKN) and neuronal cytokine (IL-34) in microglial phagocytosis and neuroprotection. Neuronal cells primary produce chemokine fractalkine (CX3CL1; FKN) and cytokine IL-34. Microglia predominantly express its receptor, CX3CR1, and colony-stimulating factor 1 receptor (CSF1R). Soluble form of FKN (sFKN) is secreted from damaged neurons and promotes microglial phagocytosis of neuronal debris through the release of MFG-E8. sFKN also induces the expression of the antioxidant enzyme HO-1 in microglia via Nrf2 recruitment and activation of the JNK MAPK signaling pathway. The neuroprotective effects of sFKN are also mediated in part by activation of ERK MAPK, although the downstream signaling pathway has not yet been elucidated. IL-34 promoted microglial proliferation and clearance of Aβ which mediates insulin-degrading enzyme (IDE) expression. Therefore, sFKN and IL-34 may be an intrinsic neuroprotectant for damaged yet surviving neurons.
Paper: Sweepers in the CNS: Microglial Migration and Phagocytosis in the Alzheimer Disease Pathogenesis. Mariko Noda, et al. Int J Alzheimers Dis. 2012;2012:891087. PMC3359803, Figure 2
Pathway figure: The role of neuronal chemokine (FKN) and neuronal cytokine (IL-34) in microglial phagocytosis and neuroprotection
